Relations of Homo sapiens NME5 in KEGG, through Pathway Commons
The pairs below are inferred automatically from reactions and complexes. Any citations are for those, not for the pair itself.

NME5 catalyses a step that follows the step catalysed by AACS; AARS2; CARNS1; CARS2; DARS1; FARSA; GARS1; HARS2; IARS1; IARS2; KARS1; KYAT3; LARS2; MARS1; NARS1; NPL; NUDT12; PARS2; PFKP [PMID 1735445, 1988962, 2355017, 6361812, 7892212]; RARS1; RARS2; SARS1; SARS2; TARS2; VARS1.
NME5 catalyses a step that follows the step catalysed by WARS2; YARS2.
NME5 catalyses a step that precedes the step catalysed by CARNS1; NANS [PMID 8967971, 10585400, 10749855]; PFKP [PMID 1735445, 1988962, 2355017, 6361812, 7892212].